Target: HRK
Organism: Homo sapiens
Identifier: O00198
Protein name: Activator of apoptosis harakiri

Regulation collected from pathway and interaction resources:
1. E2F1 (Transcription factor E2F1) activates HRK [ACSN, Cui2007, SPIKE, Wang; PMID 11331593, 12217801, 14684737, 18319725]
2. C1QBP (Complement component 1 Q subcomponent-binding protein, mitochondrial) acts on HRK [ACSN, HPRD, IntAct, SPIKE; PMID 15031724, 16713569]
3. KCNIP3 (Calsenilin) inhibits HRK [ACSN, Cui2007, Wang; PMID 11331593, 12217801]
4. Signalling regulators without a cited paper, each activates HRK: ATF2 [Wang]; CD8A, JUN [Cui2007, Wang]
5. E2F1 (Transcription factor E2F1) induces transcription of HRK [ExTRI, NTNU.Curated, PAZAR, DoRothEA confidence D; PMID 14684737, 21564512]
6. JUN (Transcription factor Jun) induces transcription of HRK [ExTRI, KEGG; PMID 17428807, 19304750]
7. ATF4 (Cyclic AMP-dependent transcription factor ATF-4) induces transcription of HRK [ExTRI, HOCOMOCO, JASPAR, TRRUST, DoRothEA confidence A; PMID 23090478]
8. Binding partners, no direction known: FOS [KEGG]

Intercellular roles and location: intracellular, transmembrane, transmembrane predicted